A drug

Properties
- Formula: C23H30O6
- Exact mass: 402.2042
- Mol weight: 402.48

Efficacy
- Anti-inflammatory, Glucocorticoid receptor agonist

Diseases
- Congenital adrenal hyperplasia
- Psoriatic arthritis
- Rheumatoid arthritis
- Juvenile rheumatoid arthritis
- Ankylosing spondylitis
- Gouty arthritis
- Systemic lupus erythematosus
- Dermatomyositis and polymyositis
- Ulcerative colitis
- Pemphigus
- Bullous dermatitis herpetiformis
- Erythema multiforme
- Stevens-Johnson syndrome
- Mycosis fungoides
- Severe psoriasis
- Severe seborrheic dermatitis
- Seasonal or perennial allergic rhinitis
- Bronchial asthma
- Contact dermatitis
- Atopic dermatitis
- Herpes zoster ophthalmicus
- Optic neuritis
- Acquired (autoimmune) hemolytic anemia
- Pulmonary tuberculosis

Targets
- NR3C1 (GR)

Pathways of the targets
- Neuroactive ligand-receptor interaction (hsa04080)

Class
- Anti-inflammatory
- DG01955  Corticosteroid
- DG02068  Glucocorticoid
- Dermatological agent
- DG03243  Atopic dermatitis agent

This drug is Cortisone acetate (JP19/USP).
KEGG drug D00973
Also called: Cortone acetate (TN)

Classification
- Anatomical Therapeutic Chemical (ATC) classification > H SYSTEMIC HORMONAL PREPARATIONS, EXCL. SEX HORMONES AND INSULINS > H02 CORTICOSTEROIDS FOR SYSTEMIC USE > H02A CORTICOSTEROIDS FOR SYSTEMIC USE, PLAIN > H02AB Glucocorticoids > H02AB10 Cortisone
- Anatomical Therapeutic Chemical (ATC) classification > S SENSORY ORGANS > S01 OPHTHALMOLOGICALS > S01B ANTIINFLAMMATORY AGENTS > S01BA Corticosteroids, plain > S01BA03 Cortisone
- USP drug classification > Hormonal Agents, Stimulant/Replacement/Modifying (Adrenal) > Cortisone
- USP drug classification > Inflammatory Bowel Disease Agents > Glucocorticoids > Cortisone
- Therapeutic category of drugs in Japan > 2  Agents affecting individual organs > 24  Hormones > 245  Adrenal hormone preparations > 2452  Cortisones
- Classification of Japanese OTC drugs > Agents for integumentary system > 57 Analgesic, antipruritic, astringent, and anti-inflammatory remedies (incl. gel patches)
- Risk category of Japanese OTC drugs > Designated second-class OTC drugs > Inorganic and organic chemicals > Cortisone acetate
- Risk category of Japanese OTC drugs > Second-class OTC drugs > Inorganic and organic chemicals > Cortisone acetate
- Drug groups > Anti-inflammatory > DG01955  Corticosteroid > DG02068  Glucocorticoid > DG00509  Cortisone
- Drug groups > Dermatological agent > DG03243  Atopic dermatitis agent
- Drug classes > Anti-inflammatory > DG01955  Corticosteroid
- Drug classes > Dermatological agent > DG03243  Atopic dermatitis agent
- Target-based classification of drugs > Nuclear receptors > Estrogen like receptors > 3-Ketosteroid receptor > NR3C1 (GR)
- Drugs listed in the Japanese Pharmacopoeia > Chemicals

Comment
- Same as: C08173
- Therapeutic category: 2452
- ATC code: H02AB10 S01BA03
- Chemical structure group: DG00509
- Product (DG00509): D00973<JP/US>

Cross-references
- CAS: 50-04-4
- PubChem: 7848036
- ChEBI: 3897
- LigandBox: D00973
- J-GLOBAL: J2.792H
